MNXR156009: 4,4'-diaponeurosporen-aldehyde dehydrogenase

Reaction: 4,4'-diaponeurosporenal (MNXM1091942) + NAD(+) (MNXM8) + H2O (WATER) = 4,4'-diaponeurosporenoate (MNXM1091943) + NADH (MNXM10)
Not balanced or not checked.

The same reaction in each source database:
- BiGG DPNSPAD (4,4'-diaponeurosporen-aldehyde dehydrogenase): H+ + Nicotinamide adenine dinucleotide - reduced + 4,4'-diaponeurosporenoate = H2O H2O + Nicotinamide adenine dinucleotide + 4,4'-diaponeurosporenal
